Med17 (MGI:MGI:2182585)
Organism: Mus musculus
Type: Gene Ontology causal activity model

Annotated activities:
- Med17 acts causally upstream of or within regulation of transcription by RNA polymerase II [GO_REF:0000008]
- Med17 acts causally upstream of or within positive regulation of transcription by RNA polymerase II [GO_REF:0000008]
- Med17 acts causally upstream of or within stem cell population maintenance (acts on population of epiblast cell) [PMID 20720539]
- Med17 has transcription coactivator activity [GO_REF:0000008]
Other statements:
- Med17 (part of mediator complex) [PMID 14638676]
- Med17 (part of mediator complex) [PMID 20508642]
- Med17 (part of transcription regulator complex) [GO_REF:0000008]